CDK12 (cyclin dependent kinase 12)
Homo sapiens, PhosphoSitePlus regulatory sites

Protein type: Cell cycle regulation; EC 2.7.11.22; EC 2.7.11.23; KINASE; Kinase, protein; Motility/polarity/chemotaxis; Protein kinase, CMGC; Protein kinase, Ser/Thr (non-receptor); RNA splicing; Spliceosome
UniProt: Q9NYV4

Modified sites with a known effect (1):
- T893 phosphorylation: SEESRPYtNKVITLW | domain Pkinase | function: protein conformation; enzymatic activity, induced | PMID 24662513
